Functional roles, each with the reactions it catalyses.

Isochorismate synthase (EC 5.4.4.2)
  Chorismate <=> Isochorismate (rxn01258)
Menaquinone-specific isochorismate synthase (EC 5.4.4.2)
  Chorismate <=> Isochorismate (rxn01258)
Isochorismatase (EC 3.3.2.1)
  H2O + Isochorismate => Pyruvate + 2,3-Dihydroxy-2,3-dihydrobenzoate (rxn02177)
2,3-dihydro-2,3-dihydroxybenzoate dehydrogenase (EC 1.3.1.28) [enterobactin] siderophore
  NAD + 2,3-Dihydroxy-2,3-dihydrobenzoate => NADH + H+ + 2,3-Dihydroxybenzoate (rxn01094)
2,3-dihydroxybenzoate-AMP ligase (EC 2.7.7.58) [enterobactin] siderophore
  ATP + H+ + 2,3-Dihydroxybenzoate <=> PPi + (2,3-Dihydroxybenzoyl)adenylate (rxn01093)

The SEED subsystem above is Siderophore enterobactin biosynthesis and ferric enterbactin transport.
Class: Virulence > Iron Scavenging Mechanisms